# (+)-alpha-barbatene synthase (sesquiterpene synthase, AT5G44630, UniProt Q4KSH9)

Organism: Arabidopsis thaliana
Cofactors: Magnesium
EC: 4.2.3.47; 4.2.3.69; 4.2.3.78; 4.2.3.79

## Function
Sesquiterpene synthase is an enzyme in the cytosol that catalyzes many reactions including a reaction in the farnesene biosynthesis pathway whereby farnesyl diphosphate is converted into (E)-beta-farnesene. It requires a magnesium or manganese ion as a cofactor.

## Reactions catalysed
Farnesyl pyrophosphate => Pyrophosphate + (+)-α-barbatene